MNXR103537: Alcohol Dehydrogenase

Reaction: (5-hydroxyindol-3-yl)acetaldehyde + H(+) + NADPH = NADP(+) + 5-Hydroxytryptophol
Mass and charge balanced.

The same reaction in each source database:
- BiGG RE1711C (Alcohol Dehydrogenase): H+ + Nicotinamide adenine dinucleotide phosphate - reduced + 5-Hydroxyindoleacetaldehyde = Nicotinamide adenine dinucleotide phosphate + 5-hydroxytryptophol
- VMH RE1711C: Nicotinamide adenine dinucleotide phosphate + 5-hydroxytryptophol => h + Nicotinamide adenine dinucleotide phosphate - reduced + (5-hydroxyindol-3-yl)acetaldehyde
- VMH RE1711M: Nicotinamide adenine dinucleotide phosphate + 5-hydroxytryptophol => h + Nicotinamide adenine dinucleotide phosphate - reduced + (5-hydroxyindol-3-yl)acetaldehyde
